Pathway figure: Comprehensive analysis of the lncRNA-associated competing triplets
Paper: Identification of Potential Prognostic Competing Triplets in High-Grade Serous Ovarian Cancer. Jian Zhao, et al. Front Genet. 2020;11:607722. PMC7839966, F5
Automatic matches of the figure's words to Homo sapiens gene names (unchecked): SNHG29, ZFAS1, GAS5

Caption: Comprehensive analysis of the lncRNA-associated competing triplets. (A) The regulatory network consists of all the competing triplets. (B) GO biological process enrichment analysis. (C) KEGG pathway enrichment analysis.
